Iron-Dextran Complex
Bos taurus, Comparative Toxicogenomics Database, MeSH D007505

Interactions in context:
- [Iron-Dextran Complex co-treated with dihydroxyfumarate] results in increased activity of CASP3 protein (PMID 16456084)
- Propranolol inhibits the reaction [[Iron-Dextran Complex co-treated with dihydroxyfumarate] results in increased activity of CASP3 protein] (PMID 16456084)
